Reaction: S-adenosyl-L-homocysteine (MNXM1102167) + H(+) (MNXM1) + N-methylphenylethanolamine (MNXM4738) = S-adenosyl-L-methionine (MNXM1363767) + phenylethanolamine (MNXM4776)
Mass and charge balanced.
Compounds:
- S-adenosyl-L-homocysteine (MNXM1102167; chebi:57856), C14H20N6O5S, charge 0, SMILES NC1=NC=NC2=C1N=CN2[C@@H]1O[C@H](CSCC[C@H]([NH3+])C(=O)[O-])[C@@H](O)[C@H]1O
- H(+) (MNXM1; mnx:PROTON), H, charge 1, SMILES [H+]
- N-methylphenylethanolamine (MNXM4738; chebi:57946), C9H14NO, charge 1, SMILES C[NH2+]CC(O)C1=CC=CC=C1
- S-adenosyl-L-methionine (MNXM1363767; chebi:59789), C15H23N6O5S, charge 1, SMILES C[S+](CC[C@H]([NH3+])C(=O)[O-])C[C@H]1O[C@@H](N2C=NC3=C2N=CN=C3N)[C@H](O)[C@@H]1O
- phenylethanolamine (MNXM4776; chebi:57741), C8H12NO, charge 1, SMILES [NH3+]CC(O)C1=CC=CC=C1

The same reaction in each source database:
- KEGG: S-Adenosyl-L-methionine + Phenylethanolamine <=> S-Adenosyl-L-homocysteine + N-Methylphenylethanolamine
- MetaCyc: S-adenosyl-L-methionine + phenylethanolamine => H+ + S-adenosyl-L-homocysteine + N-methylphenylethanolamine
- Rhea: phenylethanolamine + S-adenosyl-L-methionine = N-methylphenylethanolamine + S-adenosyl-L-homocysteine + H(+)
- ModelSEED: S-Adenosyl-L-methionine + Phenylethanolamine = S-Adenosyl-homocysteine + H+ + N-Methylphenylethanolamine

Names: S-adenosyl-L-methionine:phenylethanolamine N-methyltransferase; S-Adenosyl-L-methionine:phenylethanolamine N-methyltransferase; R04033; noradrenalin N-methyltransferase; noradrenaline N-methyltransferase; norepinephrine N-methyltransferase; norepinephrine methyltransferase; phenethanolamine N-methyltransferase; phenethanolamine methyltransferase; phenylethanolamine N-methyltransferase
EC numbers: 2.1.1.28 (phenylethanolamine N-methyltransferase)
Source identifiers: KEGG R04033, MetaCyc 2.1.1.28-RXN, Rhea 12176, ModelSEED rxn02833
MetaNetX MNXR108607
